FadR regulon
Anoxybacillus flavithermus WK1, RegPrecise 3

Biological process: Fatty acid degradation
Effector: Palmitoyl-CoA; Oleoyl-CoA
Regulator family: TetR
Regulator locus tag: Aflv_0565
Regulog: FadR - Bacillales
Regulator type: Transcription factor
Regulation mode: repressor
Size: 12 genes in 5 operons
Method: comparative genomics reconstruction; positions are relative to the first gene's start codon

Regulated operons:
- lcfB. Site: ATGAATGATGATTCATTCAT at -41 (score 6.3). Genes: lcfB (Aflv_2253): Long-chain-fatty-acid--CoA ligase (EC 6.2.1.3).
- fadF-mmgA-mmgB-mmgC-acdA. Site: TTGACTGAATGCTCATTCAT at -85 (score 6.3). Genes: fadF (Aflv_2740): Fe-S oxidoreductase; mmgA (Aflv_2739): Acetyl-CoA acetyltransferase (EC 2.3.1.9); mmgB (Aflv_2738): 3-hydroxybutyryl-CoA dehydrogenase (EC 1.1.1.157); mmgC (Aflv_2737): Acyl-CoA dehydrogenase, short-chain specific (EC 1.3.99.2); acdA (Aflv_2736): Acyl-CoA dehydrogenase (EC 1.3.99.-).
- fadR-fadB-etfB-etfA. Site: ATGAATGATTATTCATTCAT at -44 (score 6.9). Genes: fadR (Aflv_0565): Transcriptional regulator of fatty acids degradation, TetR family; fadB (Aflv_0566): Enoyl-CoA hydratase (EC 4.2.1.17); etfB (Aflv_0567): Electron transfer flavoprotein, beta subunit; etfA (Aflv_0568): Electron transfer flavoprotein, alpha subunit.
- Aflv_1606. Site: ATGAATGAATATTCATTCTT at -53 (score 6.5). Genes: Aflv_1606: hypothetical Zn-dependent hydrolase.
- Aflv_1909. Site: ATGAATGAATAACCATTCAT at -37 (score 6.5). Genes: Aflv_1909: short chain dehydrogenase.
